CDP-diacylglycerol biosynthesis in Salmonella paratyphi A (strain AKU_12601)

Class: Phospholipid metabolism

Sub-pathway: CDP-diacylglycerol from sn-glycerol 3-phosphate
Step 1 of 3: Glycerol-3-phosphate acyltransferase, gene plsB (SSPA3761), UniProt B5BJV8, EC 2.3.1.15
  sn-glycerol 3-phosphate + an acyl-CoA = a 1-acyl-sn-glycero-3-phosphate + CoA [RHEA:15325]
  Location: Cell inner membrane; Peripheral membrane protein; Cytoplasmic side
  Evidence for the pathway: by sequence model
